Reaction: UDP-4-amino-4,6-dideoxy-N-acetyl-beta-L-idosamine + Acetyl-CoA <=> UDP-2,4-diacetamido-2,4,6-trideoxy-beta-L-idose + CoA
KEGG reaction R12561

[Equation]
UDP-4-amino-4,6-dideoxy-N-acetyl-beta-L-idosamine + Acetyl-CoA <=> UDP-2,4-diacetamido-2,4,6-trideoxy-beta-L-idose + CoA

[Compounds]
- CoA (C00010, C21H36N7O16P3S)
- Acetyl-CoA (C00024, C23H38N7O17P3S)
- UDP-2,4-diacetamido-2,4,6-trideoxy-beta-L-idose (C22252, C19H30N4O16P2)
- UDP-4-amino-4,6-dideoxy-N-acetyl-beta-L-idosamine (C22276, C17H28N4O15P2)

[Substrate-product pairs]
- UDP-2,4-diacetamido-2,4,6-trideoxy-beta-L-idose / UDP-4-amino-4,6-dideoxy-N-acetyl-beta-L-idosamine (RC00166)

[Pathways]
- Biosynthesis of various nucleotide sugars (map00541)
- Metabolic pathways (map01100)
- Biosynthesis of nucleotide sugars (map01250)

[Modules]
- CMP-8eLeg5Ac7Ac biosynthesis, UDP-GlcNAc => CMP-8eLeg5Ac7Ac (M01008)

[Enzymes]
- (EC 2.3.1.-)

[Orthologs]
- UDP-4-amino-4,6-dideoxy-N-acetyl-beta-L-idosamine acetyltransferase (elg5, K24281)

[Comment]
- UDP-4-amino-4,6-dideoxy-N-acetyl-beta-L-idosamine acetyltransferase
